multiple organisms: enzymatic reactions outside pathways, EC 1.2

Source: MetaCyc

Reactions:
- 3-aminopropanal + NAD+ + H2O <=> 2 H+ + β-alanine + NADH (EC 1.2.1.-; RXN-12332)
   enzyme: 3-aminopropanal dehydrogenase [Arabidopsis thaliana], encoded by ALDH10A9 (At3g48170); located in peroxisome
- cinnamaldehyde + oxygen + H2O => H+ + cinnamate + hydrogen peroxide (EC 1.2.3.9; RXN-8089)
   enzyme: cinnamaldehyde:oxygen oxidoreductase [Arabidopsis thaliana], encoded by AAO1 (At5g20960), AAO2 (At3g43600), AAO3 (At2g27150)
- dodecanal + NAD+ + H2O => laurate + NADH + 2 H+ (EC 1.2.1.3; RXN-16654)
   enzyme: dodecanal dehydrogenase [Homo sapiens], encoded by ALDH3A2 (P51648); located in peroxisomal membrane, endoplasmic reticulum
- a 2-oxo carboxylate + coenzyme A + 2 oxidized ferredoxin [iron-sulfur] cluster => an acyl-CoA + CO2 + 2 reduced ferredoxin [iron-sulfur] cluster + H+ (EC 1.2.7.11; RXN-14474)
   enzyme: 2-oxoacid:ferredoxin oxidoreductase [Sulfolobus tokodaii], encoded by ST2300 (P72578); cofactors: a [4Fe-4S] iron-sulfur cluster, thiamine diphosphate, Mg2+
- 4-methyl-2-oxopentanoate + an [apo BCAA dehydrogenase E2 protein] N6-lipoyl-L-lysine + H+ => a [apo BCAA dehydrogenase E2 protein] N6-S-[3-methylbutanoyl]dihydrolipoyl-L-lysine + CO2 (EC 1.2.4.4; KETOISOCAPROATE-RXN)
   enzyme: 4-methyl-2-oxopentanoate dehydrogenase (lipoamide) [Homo sapiens], encoded by DLD (P09622); located in mitochondrial lumen
   enzyme: 4-methyl-2-oxopentanoate dehydrogenase (lipoamide) [Homo sapiens], encoded by BCKDHB (P21953), BCKDHA (P12694), DBT (P11182)
   enzyme: 4-methyl-2-oxopentanoate dehydrogenase (lipoamide) [Bacillus subtilis], encoded by bfmBAB (BSU24040), bfmBAA (BSU24050), bfmBB (BSU24030), pdhD (BSU14610)
- palmitoyl-CoA + 2 NADPH + 2 H+ => 1-hexadecanol + coenzyme A + 2 NADP+ (EC 1.2.1.84; RXN-17743)
   enzyme: palmitoyl-CoA reductase [Homo sapiens], encoded by FAR1 (UNQ2423/PRO4981); located in peroxisomal membrane
- pyruvate + coenzyme A + an oxidized flavodoxin + H+ <=> acetyl-CoA + CO2 + a reduced flavodoxin (EC 1.2.7.1; PYFLAVOXRE-RXN)
   enzyme: pyruvate-flavodoxin oxidoreductase [Escherichia coli], encoded by ydbK (b1378); cofactors: thiamine diphosphate
   enzyme: pyruvate flavodoxin oxidoreductase [Klebsiella pneumoniae], encoded by nifJ (P03833); cofactors: a [4Fe-4S] iron-sulfur cluster, thiamine diphosphate; inhibited by sodium dithionite
- D-glyceraldehyde 3-phosphate + NAD+ + H2O => 3-phospho-D-glycerate + NADH + 2 H+ (EC 1.2.1.3; RXN-3443)
   enzyme: NAD+-dependent glyceraldehyde-3-phosphate dehydrogenase, gene not recorded (protein NAD+-dependent glyceraldehyde-3-phosphate dehydrogenase subunit); activated by AMP (allosteric), D-ribose 5-phosphate (allosteric), β-D-fructofuranose 1-phosphate (allosteric), ADP (allosteric), β-D-fructofuranose 6-phosphate (allosteric), α-D-glucopyranose 1-phosphate (allosteric); inhibited by ATP (allosteric), NADH (competitive), NADPH (competitive), NADP+ (competitive)
   enzyme: aldehyde dehydrogenase (NAD(+)) [Thermoproteus tenax], encoded by gapN
- (S)-3-methyl-2-oxopentanoate + an [apo BCAA dehydrogenase E2 protein] N6-lipoyl-L-lysine + H+ <=> an [apo BCAA dehydrogenase E2 protein] N6-S-[2-methylbutanoyl]dihydrolipoyl-L-lysine + CO2 (EC 1.2.4.4; METHYLVALERATE-RXN)
   enzyme: 3-methyl-2-oxobutanoate dehydrogenase [(S)-2-methylbutanoyl-transferring) [Homo sapiens], encoded by DLD (P09622); located in mitochondrial lumen
   enzyme: 3-methyl-2-oxobutanoate dehydrogenase [(S)-2-methylbutanoyl-transferring) [Homo sapiens], encoded by BCKDHB (P21953), BCKDHA (P12694), DBT (P11182)
   enzyme: 3-methyl-2-oxobutanoate dehydrogenase [(S)-2-methylbutanoyl-transferring) [Bacillus subtilis], encoded by bfmBAB (BSU24040), bfmBAA (BSU24050), bfmBB (BSU24030), pdhD (BSU14610)
- L-2-aminoadipate + ATP + NADPH + H+ => (S)-2-amino-6-oxohexanoate + AMP + diphosphate + NADP+ (EC 1.2.1.95; RXN-16756)
   enzyme: α aminoadipate reductase [Saccharomyces cerevisiae], encoded by LYS2 (YBR115C); cofactors: 4'-phosphopantetheine
- geranial + oxygen + H2O => H+ + geranate + hydrogen peroxide (EC 1.2.3.1; RXN-8093)
   enzyme: geranial:oxygen oxidoreductase [Arabidopsis thaliana], encoded by AAO1 (At5g20960)
- (S)-2-amino-6-oxohexanoate + H2O + NAD+ => 2 H+ + L-2-aminoadipate + NADH (EC 1.2.1.31; ALLYSINE-DEHYDROG-RXN)
   enzyme: L-aminoadipate-semialdehyde dehydrogenase [Flavobacterium lutescens], encoded by pcd
   enzyme: L-aminoadipate-semialdehyde dehydrogenase [Streptomyces clavuligerus], encoded by pcd (O54199)
   enzyme: L-aminoadipate-semialdehyde dehydrogenase [Pseudomonas putida], encoded by amaB (Q88CC3); located in cytosol
- all-trans-retinal + NAD+ + H2O => all-trans-retinoate + NADH + 2 H+ (EC 1.2.1.36; RETINAL-DEHYDROGENASE-RXN)
   enzyme: all-trans-retinal dehydrogenase [Homo sapiens], encoded by ALDH1A3 (P47895), ALDH1A2 (O94788)
   enzyme: all-trans-retinal dehydrogenase [Homo sapiens], encoded by ALDH1A1 (P00352); located in cytoplasm, cytosol
- 2 formaldehyde + H2O => methanol + formate + H+ (EC 1.2.98.1; RXN-11453)
   enzyme: formaldehyde:N,N-dimethyl-4-nitrosoaniline oxidoreductase [Mycobacterium sp. DSM 3803], encoded by mdo (C5MRT8)
- 3,6-anhydro-α-L-galactopyranose + NAD(P)+ + H2O => 3,6-anhydro-L-galactonate + NAD(P)H + 2 H+ (EC 1.2.1.92; RXN-18853)
   enzyme: 3,6-anhydro-L-galactose dehydrogenase [Vibrio sp. EJY3], encoded by ahgD (VEJY3_09240)
- 1-naphthaldehyde + oxygen + H2O => H+ + 1-naphthoate + hydrogen peroxide (EC 1.2.3.9; RXN-8090)
   enzyme: 1-naphthaldehyde:oxygen oxidoreductase [Arabidopsis thaliana], encoded by AAO2 (At3g43600), AAO3 (At2g27150)
- oxygen + H2O + an aldehyde => a carboxylate + hydrogen peroxide + H+ (EC 1.2.3.1; ALDEHYDE-OXIDASE-RXN)
   enzyme: aldehyde oxidase [Pisum sativum], encoded by AO3 (B0LB01), AO1 (B0LAZ9), AO2 (B0LB00)
   enzyme: aldehyde oxidase [Solanum lycopersicum], encoded by AO2 (Q9FV24), AO1 (Q9FV25)
   enzyme: aldehyde oxidase [Homo sapiens], encoded by AOX1 (Q06278); cofactors: a [2Fe-2S] iron-sulfur cluster, MoO2-molybdopterin cofactor
- a long-chain fatty acyl-CoA + NADPH + H+ => a long-chain fatty aldehyde + coenzyme A + NADP+ (EC 1.2.1.50; LONG-CHAIN-FATTY-ACYL-COA-REDUCTASE-RXN)
   enzyme: long-chain acyl-CoAreductase [Photobacterium phosphoreum], encoded by luxC (P19841)
- stearoyl-CoA + 2 NADPH + 2 H+ => octadecan-1-ol + coenzyme A + 2 NADP+ (EC 1.2.1.84; RXN-17744)
   enzyme: stearoyl-CoA reductase [Homo sapiens], encoded by FAR1 (UNQ2423/PRO4981); located in peroxisomal membrane
- D-glyceraldehyde 3-phosphate + phosphate + NAD(P)+ <=> 3-phospho-D-glyceroyl phosphate + NAD(P)H + H+ (EC 1.2.1.59; GAPDHSYNEC-RXN)
   enzyme: glyceraldehyde-3-phosphate dehydrogenase (NAD(P)(+)) (phosphorylating) [Synechocystis sp. PCC 6803], encoded by gap2; located in cytosol
- ATP + NADPH + benzoate + H+ => AMP + diphosphate + NADP+ + benzaldehyde (EC 1.2.1.30; RXN-19913)
   enzyme: benzoate reductase [Nocardia iowensis], encoded by car (Q6RKB1); cofactors: Mg2+, 4'-phosphopantetheine; inhibited by anthranilate (competitive)
- 1-heptanal + oxygen + H2O => H+ + heptanoate + hydrogen peroxide (EC 1.2.3.1; RXN-8094)
   enzyme: heptaldehyde:oxygen oxidoreductase [Arabidopsis thaliana], encoded by AAO2 (At3g43600), AAO1 (At5g20960)
- 3,4-dihydroxybenzaldehyde + oxygen + H2O => H+ + protocatechuate + hydrogen peroxide (EC 1.2.3.9; RXN-8091)
   enzyme: protocatechualdehyde:oxygen oxidoreductase [Arabidopsis thaliana], encoded by AAO1 (At5g20960)
- benzaldehyde + oxygen + H2O => H+ + benzoate + hydrogen peroxide (EC 1.2.3.9; RXN-8088)
   enzyme: benzaldehyde:oxygen oxidoreductase [Arabidopsis thaliana], encoded by AAO3 (At2g27150), AAO1 (At5g20960), AAO2 (At3g43600)
   enzyme: benzaldehyde oxidase, gene not recorded
   enzyme: aryl-aldehyde oxidase [Arabidopsis thaliana], encoded by AAO4
- decanal + NAD+ + H2O => decanoate + NADH + 2 H+ (EC 1.2.1.3; RXN-16653)
   enzyme: decanal dehydrogenase [Homo sapiens], encoded by ALDH3A2 (P51648); located in peroxisomal membrane, endoplasmic reticulum
- ATP + NADPH + an aromatic carboxylate + H+ => AMP + diphosphate + NADP+ + an aromatic aldehyde (EC 1.2.1.30; 1.2.1.30-RXN)
   enzyme: carboxylic acid reductase [Nocardia iowensis], encoded by car (Q6RKB1); cofactors: Mg2+, 4'-phosphopantetheine
- 3-hydroxypropanal + NAD(P)+ + H2O => 3-hydroxypropanoate + NAD(P)H + 2 H+ (EC 1.2.1.99; RXN0-5455)
   enzyme: 3-hydroxypropionaldehyde dehydrogenase [Escherichia coli], encoded by puuC (b1300); located in cytosol
- isobutanal + coenzyme A + NAD+ <=> isobutanoyl-CoA + NADH + H+ (EC 1.2.1.10; RXN-13671)
   enzyme: isobutanal dehydrogenase, gene not recorded (protein acetaldehyde dehydrogenase)
- an aldehyde + an oxidized unknown electron carrier + H2O <=> a carboxylate + a reduced unknown electron carrier + H+ (EC 1.2.99.6; CARBOXYLATE-REDUCTASE-RXN)
   enzyme: aldehyde dehydrogenase [Escherichia coli], encoded by paoA (b0286) + paoB (b0285) + paoC (b0284); cofactors: a [2Fe-2S] iron-sulfur cluster, FAD, cytidylyl molybdenum cofactor; located in periplasm (sensu Gram-negative Bacteria)
- syringaldehyde + NAD+ + H2O => syringate + NADH + 2 H+ (EC 1.2.1.29; RXN-15855)
   enzyme: syringaldehyde dehydrogenase [Sphingobium sp. SYK-6], encoded by bzaA (G2IKR4), desV (G2IKV5)
